Class: enzyme

Ligands:
- CDK inhibitor 4.35 (inhibitor, inhibition; pIC50 7.3; human; PMID 30943029)
- D4476 (inhibitor, inhibition; pIC50 6.5; human; PMID 17850214)
- IC261 (inhibitor, inhibition; pIC50 6.0; human; PMID 10749871)
- JNJ-6204 (inhibitor, inhibition; pIC50 7.2; human; PMID 38628796)
- PF-4800567 (inhibitor, inhibition; pIC50 6.2; human; PMID 19458106)
- PF-670462 (inhibitor, inhibition; pIC50 7.8; human; PMID 17502429)
- compound 14 [PMID: 24900428] (inhibitor, inhibition; pIC50 7.2; human; PMID 24900428)

Target: casein kinase 1 delta
Family: Casein kinase 1 (CK1) family
Genes: human CSNK1D; mouse Csnk1d; rat Csnk1d